Pathway figure: MicroRNAs and JAK/STAT3 signaling: A new promising therapeutic axis in blood cancers
Paper: MicroRNAs and JAK/STAT3 signaling: A new promising therapeutic axis in blood cancers. Mehdi Sajjadi-Dokht, et al. Genes Dis. 2022 Jul;9(4):849-867. PMC9170603, F3
Text mining of the figure suggests these Homo sapiens genes: SRC, STAT3, IL9, IL10, IL6, IL11, IL27, IL21

Caption: Stimuli that affect the STAT3 signaling pathway. STAT3 signaling cascade can be activated by various stimulators such as cytokines and growth factors.
